Pathway figure: Role of BCR signaling to NFKB in ABC DLBCL
Paper: Oncogenic Activation of NF-κB. Louis M. Staudt. Cold Spring Harb Perspect Biol. 2010 Jun;2(6):a000109. PMC2869521, F1
Text mining of the figure suggests these Homo sapiens genes: CARD11, BTK, BLNK, SYK, CD79A, TRAF6, TAB2, MTOR, CD79B, BCR

Caption: Role of BCR signaling to NF-κB in ABC DLBCL. (A) Schematic of BCR signaling to NF-κB. Recurrent genetic alterations in ABC DLBCL that result in constitutive NF-κB activation are indicated by the gray boxes. Proximal signaling by the BCR is initiated by SRC-family kinases (SFK; e.g., LYN, FYN, FGR, and BLK), which phosphorylate the ITAM motifs in the CD79A and CD79B components of the BCR receptor. SYK is recruited to the phosphorylated ITAMs and activated to phosphorylate many downstream proteins. The PI(3) kinase pathway is activated by SRC-family kinase phosphorylation of the BCR coreceptor CD19. The generation of PIP3 by PI(3) kinase recruits BTK and associated BLNK and phospholipase Cγ2 (PLCγ2) to the plasma membrane. PLCγ2 generates inositol triphosphate (IP3), which leads to opening of the capacitative calcium channel, thereby activating the NF-AT pathway. Diacylglycerol (DAG) is also generated, which activates protein kinase Cβ (PKCβ). PKCβ phosphorylates the latent form of CARD11 (CARD-off) in the cytoplasm, causing it to adopt an active conformation (CARD11-on), translocate to the plasma membrane, and recruit the signaling adapters BCL10 and MALT1. MALT1 binds TRAF6, causing TRAF6 to catalyze K63-linked polyubiquitination of the IKKγ subunit, MALT1 and itself. TAB2 recognizes the polyubiquitin chains on TRAF6, leading to phosphorylation of IKKβ in its activation loop by TAK1 kinase. Ubiquitination of IKKγ and phosphorylation of IKKβ activate IKKβ to phosphorylate IκBα. Phosphorylated IκBα is ubiquitinated by the ubiquitin ligase βTrCP, leading to its proteasomal degradation. Nuclear NF-κB heterodimers activate multiple target genes, including A20. A20 terminates NF-κB signaling by removing K63-linked ubiquitin chains from IKKγ, TRAF6, and MALT1, and attaching K48-linked ubiquitin chains. (B) The role of chronic active BCR signaling in the pathogenesis of ABC DLBCL. Genetic mutations in CD79B and CD79A ITAM regions in ABC DLBCLs suggest that BCR signaling is key to the pathogenesis of ABC DLBCL. CD79B and CD79A ITAM mutations in the mouse cause hyperactive BCR signaling, suggesting that CD79 ITAM mutations in ABC DLBCL may amplify antigen-stimulated BCR signaling. CD79 ITAM mutations increase surface BCR expression and decrease activation of LYN kinase, a negative regulator of BCR signaling, potentially resulting in increased signaling to NF-κB and greater clonal expansion. A separate step leading to chronic active BCR signaling in ABC DLBCL is the acquisition of spontaneous BCR clustering, which is not caused by the ITAM mutations. The BCR clustering phenotype could theoretically be acquired either before or after the CD79 mutations. Finally, ABC DLBCLs must acquire additional oncogenic hits to become fully malignant.
